A human gene variant entry

Variations:
* translocation t(3;21)(p28;q22)
* translocation t(3;21)(q27;q22.3)

Networks:
* Transcription (cancer) (nt06240)
* Prostate cancer (nt06272)

Diseases:
* Prostate cancer (H00024)

Name of this variant: TMPRSS2-ETV5 fusion
KEGG variant 2119v1, Homo sapiens
Type: 
Gene: ETV5  ETS translocation variant 5

References:
* Brenner JC and Chinnaiyan AM. Translocations in epithelial cancers. Biochim Biophys Acta 1796:201-15 (2009) doi:10.1016/j.bbcan.2009.04.005
* Prensner JR and Chinnaiyan AM. Oncogenic gene fusions in epithelial carcinomas. Curr Opin Genet Dev 19:82-91 (2009) doi:10.1016/j.gde.2008.11.008
